Text mining of the figure suggests these Homo sapiens genes: KYNU, KMO, HAAO, ACMSD, QPRT

Caption: The tryptophan-kynurenine metabolic pathway. TRP tryptophan; IDO indoleamine 2,3-dioxygenase; TDO tryptophan 2,3-dioxygenase; N-fKYN N-formyl-kynurenine; AA anthranilate acid; KYNU kynureninase; KYN kynurenine; KAT kynurenine aminotransferase; KYNA kynerunic acid; KMO kynurenine 3-monooxygenase; 3-HK 3-hydroxykynurenine; HAAH 3-hydroxyanthranilic acid 3,4-hydroxylase; 3-HAA 3-hydroxyanthranilic acid; HAAO 3-hydroxyanthranilicacid 3,4-dioxygenase; AMS 2-aminomuconic-6-semialdehyde; ACMSD 2-amino-3-carboxymuconate-6-semialdehydedecarboxylase; ACMS 2-amino-3-carboxymuconate-6-semialdehyde; AMSD 2-aminomuconic-6-semialdehyde dehydrogenase; QUIN quinolinic acid; QPRT quinolinate phosphoribosyltransferase; PIC picolinic acid; NAD + nicotinamide adenine dinucleotide
Paper: Gut–Brain Axis and Neuroinflammation: The Role of Gut Permeability and the Kynurenine Pathway in Neurological Disorders. Rowan Kearns, et al. Cell Mol Neurobiol. 2024 Dec;44(NA). PMC11461658, F3
Pathway figure: Tryptophan-kynurenine metabolic pathway
